# HTLV-1 Tax to CREB-mediated transcription
KEGG network element N00510, Homo sapiens
Type: Pathogen

[Definition]
TAX -> CREB3 => CCND1

[Steps]
1) TAX (tax) activates CREB3.
2) CREB3 induces expression of CCND1.

[Perturbants]
* K21857 (TAX)  tax; HTLV protein Tax-1

[Genes]
* CREB3; cAMP responsive element binding protein 3 (GeneID 10488)
* CCND1; cyclin D1 (GeneID 595)

[Network maps]
* Human T-cell leukemia virus 1 (HTLV-1) (nt06160)

[Pathways]
* Human T-cell leukemia virus 1 infection (hsa05166)

[Diseases]
* Adult T-cell leukemia (H00009)

[References]
* Azran I et al. Role of Tax protein in human T-cell leukemia virus type-I leukemogenicity. Retrovirology 1:20 (2004) doi:10.1186/1742-4690-1-20
* Yoshida M. Multiple viral strategies of HTLV-1 for dysregulation of cell growth control. Annu Rev Immunol 19:475-96 (2001) doi:10.1146/annurev.immunol.19.1.475
* Kim YM et al. The HTLV-1 tax protein cooperates with phosphorylated CREB, TORC2 and p300 to activate CRE-dependent cyclin D1 transcription. Oncogene 29:2142-52 (2010) doi:10.1038/onc.2009.498
* Siu YT et al. TORC1 and TORC2 coactivators are required for tax activation of the human T-cell leukemia virus type 1 long terminal repeats. J Virol 80:7052-9 (2006) doi:10.1128/JVI.00103-06
